2-chloro-N(6)-(3-iodobenzyl)adenosine-5'-N-methyluronamide
Rattus norvegicus, Comparative Toxicogenomics Database, MeSH C090034

2-chloro-N(6)-(3-iodobenzyl)adenosine-5'-N-methyluronamide results in decreased expression of protein:
- Bcl2 (PMID 10854059)

2-chloro-N(6)-(3-iodobenzyl)adenosine-5'-N-methyluronamide results in increased activity of protein:
- Casp3 (PMID 10854059)

Interactions in context:
- 2-chloro-N(6)-(3-iodobenzyl)adenosine-5'-N-methyluronamide binds to and results in increased activity of ADORA3 protein (PMID 20860664)

Effects on cell and tissue processes:
- 2,3-diethyl-4,5-dipropyl-6-phenylpyridine-3-thiocarboxylate-5-carboxylate inhibits the reaction [2-chloro-N(6)-(3-iodobenzyl)adenosine-5'-N-methyluronamide results in increased apoptotic process], in Myocytes, Cardiac, Cells, Cultured (PMID 10854059)
- 2-chloro-N(6)-(3-iodobenzyl)adenosine-5'-N-methyluronamide results in increased apoptotic process, in Myocytes, Cardiac, Cells, Cultured (PMID 10854059)
- Isoproterenol inhibits the reaction [2-chloro-N(6)-(3-iodobenzyl)adenosine-5'-N-methyluronamide results in increased apoptotic process], in Myocytes, Cardiac, Cells, Cultured (PMID 10854059)
- 2,3-diethyl-4,5-dipropyl-6-phenylpyridine-3-thiocarboxylate-5-carboxylate inhibits the reaction [2-chloro-N(6)-(3-iodobenzyl)adenosine-5'-N-methyluronamide results in increased calcium-mediated signaling], in Myocytes, Cardiac, Cells, Cultured (PMID 10854059)
- 2-chloro-N(6)-(3-iodobenzyl)adenosine-5'-N-methyluronamide results in increased calcium-mediated signaling, in Myocytes, Cardiac, Cells, Cultured (PMID 10854059)
- Isoproterenol inhibits the reaction [2-chloro-N(6)-(3-iodobenzyl)adenosine-5'-N-methyluronamide results in increased calcium-mediated signaling], in Myocytes, Cardiac, Cells, Cultured (PMID 10854059)
